A compound

## Properties
- Formula: C4H6O4S2
- Exact mass: 181.9708
- Mol weight: 182.22

The compound described above: Succimer
KEGG compound C07598
Also called: meso-2,3-Dimercaptosuccinic acid

## Comment
- Same as: D00572

## Cross-references
- CAS: 304-55-2
- PubChem: 9800
- ChEBI: 63623
- J-GLOBAL: J193.712J
